Enzyme: STK16 (serine/threonine kinase 16)
Species: Homo sapiens
Database: iPTMnet

Substrates (phosphorylation sites) (2):
- DRG1 (developmentally regulated GTP binding protein 1): T100 (neXtProt); T100 (UniProt); PMID 18184589
- STK16 (serine/threonine kinase 16): S197 (neXtProt); T185 (neXtProt); Y198 (neXtProt); S197 (UniProt); T185 (UniProt); Y198 (UniProt); PMID 10947953, 18184589
